# hsa-miR-4714-5p

Organism: Mus musculus
Source: miRTarBase
Content: experimentally tested microRNA to target interactions; genes are those of the organism named

Weak evidence from HITS-CLIP聽, PMID 24038734 (1):
Reep5
